Regulated entity: SF3a
Type: complex
Organism: Homo sapiens
Identifier: SIGNOR-C345
Members: SF3A3, SF3A2, SF3A1

Curated causal relations that act on it:
CHD1 (ATP-dependent chromatin remodeler CHD1) up-regulates the activity of SF3a (complex) by binding.
  Evidence (PMID 18042460; Homo sapiens, HeLa cell): CHD1 was found to bridge core spliceosomal components to H3K4me3 via specific interactions with the SF3a sub-complex of U2 snRNP. The recruitment of SF3a and the efficiency of pre-mRNA splicing were perturbed upon reduction of CHD1 and H3K4me3.

SF3A1 (Splicing factor 3A subunit 1) is a component of SF3a (complex).
  Evidence (PMID 8349644; Homo sapiens, HeLa cell): Components required for the splicing of nuclear messenger RNA precursors in vitro have been isolated from HeLa cells. Here we describe the separation of splicing factor SF3 into two components, SF3a and SF3b. SF3a has been purified to homogeneity by a combination of ion-exchange chromatography, gel filtration, and glycerol gradient sedimentation. It consists of a complex of three polypeptides of 60, 66, and 120 kDa.

SF3A2 (Splicing factor 3A subunit 2) is a component of SF3a (complex).
  Evidence (PMID 8349644; Homo sapiens, HeLa cell): Components required for the splicing of nuclear messenger RNA precursors in vitro have been isolated from HeLa cells. Here we describe the separation of splicing factor SF3 into two components, SF3a and SF3b. SF3a has been purified to homogeneity by a combination of ion-exchange chromatography, gel filtration, and glycerol gradient sedimentation. It consists of a complex of three polypeptides of 60, 66, and 120 kDa.

SF3A3 (Splicing factor 3A subunit 3) is a component of SF3a (complex).
  Evidence (PMID 8349644; Homo sapiens, HeLa cell): Components required for the splicing of nuclear messenger RNA precursors in vitro have been isolated from HeLa cells. Here we describe the separation of splicing factor SF3 into two components, SF3a and SF3b. SF3a has been purified to homogeneity by a combination of ion-exchange chromatography, gel filtration, and glycerol gradient sedimentation. It consists of a complex of three polypeptides of 60, 66, and 120 kDa.